Reaction: H2O + Cytidine monophosphate-uridine <-> Uridine + Cytidine 3'-phosphate (SABIO-RK)
MetaNetX Reaction: MNXR130234

Balaenoptera physalus: pancreatic ribonuclease (EC 4.6.1.18). Source: A comparative study of several pancreatic ribonucleases: cleavage of dinucleoside phosphates and nucleoside cyclic phosphates (PMID 5724562).
  - Cytidine monophosphate-uridine + H2O => Cytidine 3'-phosphate + Uridine; tissue pancreas; rate law Michaelis-Menten; pH 7; Km(Cytidine monophosphate-uridine) 0.00031 M, Vmax 16 mol/s, concentration(Cytidine monophosphate-uridine) 0.0004 to 0.002 M
  - Cytidine monophosphate-uridine + H2O => Uridine + Cytidine 3'-phosphate; tissue pancreas; rate law Michaelis-Menten; pH 7; concentration(Cytidine monophosphate-uridine) 0.0004 to 0.002 M, Vmax 16 mol/s, Km(Cytidine monophosphate-uridine) 0.00036 M
Bos taurus: pancreatic ribonuclease (EC 4.6.1.18), RNASE1 (P61823). Source: A comparative study of several pancreatic ribonucleases: cleavage of dinucleoside phosphates and nucleoside cyclic phosphates (PMID 5724562).
  - Cytidine monophosphate-uridine + H2O => Cytidine 3'-phosphate + Uridine; tissue pancreas; rate law Michaelis-Menten; pH 7; Vmax 11.95 mol/s, concentration(Cytidine monophosphate-uridine) 0.0004 to 0.002 M, Km(Cytidine monophosphate-uridine) 0.00045 M
Equus caballus: pancreatic ribonuclease (EC 4.6.1.18), RNASE1 (P00674). Source: A comparative study of several pancreatic ribonucleases: cleavage of dinucleoside phosphates and nucleoside cyclic phosphates (PMID 5724562).
  - H2O + Cytidine monophosphate-uridine => Uridine + Cytidine 3'-phosphate; tissue pancreas; rate law Michaelis-Menten; pH 7; Vmax 3.833 mol/s, concentration(Cytidine monophosphate-uridine) 0.0004 to 0.002 M, Km(Cytidine monophosphate-uridine) 0.0007 M
  - Cytidine monophosphate-uridine + H2O => Cytidine 3'-phosphate + Uridine; tissue pancreas; rate law Michaelis-Menten; pH 7; Vmax 3.767 mol/s, Km(Cytidine monophosphate-uridine) 0.0007 M, concentration(Cytidine monophosphate-uridine) 0.0004 to 0.002 M
Sus scrofa: pancreatic ribonuclease (EC 4.6.1.18), RNASE1 (P00671). Source: A comparative study of several pancreatic ribonucleases: cleavage of dinucleoside phosphates and nucleoside cyclic phosphates (PMID 5724562).
  - H2O + Cytidine monophosphate-uridine => Cytidine 3'-phosphate + Uridine; tissue pancreas; rate law Michaelis-Menten; pH 7; concentration(Cytidine monophosphate-uridine) 0.0004 to 0.002 M, Km(Cytidine monophosphate-uridine) 0.0007 M, Vmax 5.833 mol/s